starch biosynthesis (MetaCyc pathway; reactions matched in BKMS-react)

- phosphoglucosamine mutase (EC 5.4.2.10) [Escherichia coli K-12 glmM; Bacillus subtilis subsp. subtilis str. 168 glmM]; phosphoglucomutase (alpha-D-glucose-1,6-bisphosphate-dependent) (EC 5.4.2.2) [Homo sapiens PGM1, PGM2; Mus musculus Pgm1, Pgm2; Saccharomyces cerevisiae S288C PGM1, PGM2; Escherichia coli K-12 pgm; Arabidopsis thaliana At1g23190, At1g70730, PGMP; Bacillus subtilis subsp. subtilis str. 168 pgcA]; phosphoacetylglucosamine mutase (EC 5.4.2.3) [Homo sapiens PGM3; Mus musculus Pgm3; Saccharomyces cerevisiae S288C PCM1; Arabidopsis thaliana DRT101]; phosphoglucomutase (glucose-cofactor) (EC 5.4.2.5); phosphomannomutase (EC 5.4.2.8) [Homo sapiens PMM1, PMM2; Mus musculus Pmm1, Pmm2; Saccharomyces cerevisiae S288C SEC53; Escherichia coli K-12 manB; Arabidopsis thaliana PMM]: alpha-D-glucose 1-phosphate = D-glucose 6-phosphate
   note: natural substrates
   ids: KEGG R08639; MetaCyc PHOSPHOGLUCMUT-RXN,RXN-16999; SABIO-RK 12817,7674; BRENDA BR18,BS1162
- glucose-1-phosphate thymidylyltransferase (EC 2.7.7.24) [Escherichia coli K-12 rfbA, rffH; Bacillus subtilis subsp. subtilis str. 168 rmlA]; glucose-1-phosphate adenylyltransferase (EC 2.7.7.27) [Escherichia coli K-12 glgC; Arabidopsis thaliana ADG2, APL2, APL3, At2g21590, APS1; Bacillus subtilis subsp. subtilis str. 168 glgC]; UTP-glucose-1-phosphate uridylyltransferase (EC 2.7.7.9) [Homo sapiens UGP2; Mus musculus Ugp2; Saccharomyces cerevisiae S288C UGP1, YHL012W; Escherichia coli K-12 galF, galU; Arabidopsis thaliana GLCNAC1PUT2, UGP1, UGP2, UGP3; Bacillus subtilis subsp. subtilis str. 168 gtaB, yngB, ytdA]: ATP + alpha-D-glucose 1-phosphate = diphosphate + ADP-alpha-D-glucose
   note: natural substrates
   ids: KEGG R00948; MetaCyc GLUC1PADENYLTRANS-RXN; SABIO-RK 1262,9396; BRENDA BR47873
- glucose-6-phosphate isomerase (EC 5.3.1.9) [Homo sapiens GPI; Mus musculus Gpi; Saccharomyces cerevisiae S288C PGI1; Escherichia coli K-12 pgi; Arabidopsis thaliana PGI1, PGIC; Bacillus subtilis subsp. subtilis str. 168 pgi]: alpha-D-glucose 6-phosphate = beta-D-fructofuranose 6-phosphate
   note: reversible; natural substrates
   ids: KEGG R02740; MetaCyc PGLUCISOM-RXN; BRENDA BR240
- glycogen(starch) synthase (EC 2.4.1.11) [Homo sapiens GYS1, GYS2; Mus musculus Gys1, Gys2; Saccharomyces cerevisiae S288C GSY1, GSY2]; starch synthase (glycosyl-transferring) (EC 2.4.1.21) [Escherichia coli K-12 glgA; Arabidopsis thaliana SS1, SS2, SS3, SS4; Bacillus subtilis subsp. subtilis str. 168 glgA]; NDP-glucose-starch glucosyltransferase (EC 2.4.1.242) [Arabidopsis thaliana GBSS1]: ADP-alpha-D-glucose + [(1->4)-alpha-D-glucosyl]n = ADP + [(1->4)-alpha-D-glucosyl]n+1
   note: natural substrates, polymer
   ids: KEGG R02421,R06049; MetaCyc GLYCOGENSYN-RXN,RXN-14378; BRENDA BR44194,BS322461
- 1,4-alpha-glucan branching enzyme (EC 2.4.1.18) [Homo sapiens GBE1; Mus musculus Gbe1; Saccharomyces cerevisiae S288C GLC3; Escherichia coli K-12 glgB; Arabidopsis thaliana SBE2.1, SBE2.2, SBE3; Bacillus subtilis subsp. subtilis str. 168 glgB]: (1rarr4)-alpha-D-glucan = (1,6)-alpha-D-glucosyl-(1,4)-alpha-glucan
   note: natural substrates, polymer
   ids: MetaCyc RXN-14371
- no enzyme assigned: amylopectin + amylose = starch
   note: natural substrates, polymer
   ids: MetaCyc RXN-14373
- no enzyme assigned: (1,6)-alpha-D-glucosyl-(1,4)-alpha-glucan = amylopectin
   note: natural substrates, polymer
   ids: MetaCyc RXN-14374
- isoamylase (EC 3.2.1.68) [Arabidopsis thaliana ISA1, ISA3]: (1,6)-alpha-D-glucosyl-(1,4)-alpha-glucan + H2O = maltooligosaccharide + (1,6)-alpha-D-glucosyl-(1,4)-alpha-glucan
   note: natural substrates, generic, polymer
   ids: MetaCyc RXN-14380
- 1,4-alpha-glucan branching enzyme (EC 2.4.1.18) [Homo sapiens GBE1; Mus musculus Gbe1; Saccharomyces cerevisiae S288C GLC3; Escherichia coli K-12 glgB; Arabidopsis thaliana SBE2.1, SBE2.2, SBE3; Bacillus subtilis subsp. subtilis str. 168 glgB]; alpha-amylase (EC 3.2.1.1) [Homo sapiens AMY1A, AMY1B, AMY1C, AMY2B, AMY2A; Mus musculus Amy2a5, Amy1; Escherichia coli K-12 malS, amyA; Arabidopsis thaliana AMY1, AMY2, AMY3; Bacillus subtilis subsp. subtilis str. 168 amyE]: amylopectin + H2O = malto-oligosaccharides
   note: natural substrates, polymer
   ids: MetaCyc RXN-14372; BRENDA BS380467
Gene names in square brackets are Swiss-Prot proteins with that EC number.